BAT3 complex
Organism: Mus musculus
Complex Portal accession: CPX-133
Assembly: Heterotrimer

BAT3 complex is recruited to ribosomes synthesizing tail-anchored (TA) proteins or polypeptides bearing hydrophobic transmembrane domains (TMDs). BAT3 complex sequesters TA proteins into a soluble form which prevents aggregation or inappropriate interactions, thus facilitating their targeting through the cytosol to Get3. It acts during retrotranslocation as part of the transmembrane recognition complex (TRC) pathway, the mislocalized protein degradation pathway, and the ER-associated protein degradation (ERAD) pathway.

Properties: Get4 (Trc35) and Ubl4a have distinct C-terminal binding sites on Bag6 (Bat3).

Gene Ontology: posttranslational protein targeting to endoplasmic reticulum membrane (GO:0006620); BAT3 complex (GO:0071818); regulation of protein stability (GO:0031647); ubiquitin-dependent protein catabolic process (GO:0006511); ribosome binding (GO:0043022); protein carrier activity (GO:0140597); cytosol (GO:0005829)

Components:
Ubl4a (Ubiquitin-like protein 4A, UniProt P21126), 1 copy
Get4 (Golgi to ER traffic protein 4 homolog, UniProt Q9D1H7), 1 copy
Bag6 (Large proline-rich protein BAG6, UniProt Q9Z1R2), 1 copy

Evidence: biological system reconstruction evidence based on inference from background scientific knowledge used in manual assertion (ECO:0005547)
References: PMID 21636303, PMID 20676083, PMID 25535373